A KEGG ortholog group

Pathways
* ABC transporters (map02010)
* Peroxisome (map04146)

Diseases
* Adrenoleukodystrophy (H00176)

Functional classification
* KEGG Orthology (KO) > Brite Hierarchies > Protein families: signaling and cellular processes > Transporters
* Enzymes > 7. Translocases > 7.6  Catalysing the translocation of other compounds > 7.6.2  Linked to the hydrolysis of a nucleoside triphosphate > 7.6.2.4  ABC-type fatty-acyl-CoA transporter
* Transporters > ABC transporters, eukaryotic type > ABCD (this ortholog) subfamily > ABCD1 subgroup

The ortholog described above: ATP-binding cassette, subfamily D (ALD), member 1
KEGG ortholog K05675
Symbol: ABCD1, ALD
EC: 7.6.2.4

Genes in model organisms
* Homo sapiens (human): ABCD1
* Mus musculus (house mouse): Abcd1
* Rattus norvegicus (rat): Abcd1
* Danio rerio (zebrafish): abcd1

Cross-references
* GO: 0015607
* TC: 3.A.1.203.3

References
* Roerig P et al. Characterization and functional analysis of the nucleotide binding fold in human peroxisomal ATP binding cassette transporters. FEBS Lett 492:66-72 (2001) doi:10.1016/S0014-5793(01)02235-9
